Pathway figure: Candidate genes that are involved with the metabolism of androgen and estrogen
Paper: Nonparametric Tests of Association of Multiple Genes with Human Disease. Daniel J. Schaid, et al. Am J Hum Genet. 2005 May;76(5):780-793. PMC1199368, F5
Automatic matches of the figure's words to Homo sapiens gene names (unchecked): LHB, STS, CYP11A1, SCP2, HSD3B1, UGT2B15, AR, SHBG, HSD17B1, ESR2, GSTP1, COMT

Caption: Candidate genes that are involved with the metabolism of androgen and estrogen. The androgen portion of the pathway is within the broken line, and the estrogen pathway is outside of the broken line, at the bottom of the figure. The measured SNPs are indicated within boxes, with their corresponding genes labeled and the SNPs numbered below each gene. Other genes and enzymes that are part of the pathway are also illustrated, emphasizing that the measured SNPs are for genes whose products act at different steps of androgen and estrogen biosynthesis.
